# Eupatocunin
KEGG compound C09437

[Properties]
  Formula: C22H28O7
  Exact mass: 404.1835
  Mol weight: 404.45

[Classification]
  Phytochemical compounds > Terpenoids > Sesquiterpenoids (C15) > Germacrenes

[Cross-references]
  CAS: 33853-87-1
  PubChem: 11628
  ChEBI: 4933
  KNApSAcK: C00003275
  J-GLOBAL: J19.846C
